Organism: Bacillus cereus (strain AH820)

Sub-pathway: N-acetyl-alpha-D-glucosamine 1-phosphate from alpha-D-glucosamine 6-phosphate (route II)
Step 2 of 2: Bifunctional protein GlmU, gene glmU (BCAH820_0055), UniProt B7JK56, EC 2.7.7.23, 2.3.1.157
  alpha-D-glucosamine 1-phosphate + acetyl-CoA = N-acetyl-alpha-D-glucosamine 1-phosphate + CoA + H(+) [RHEA:13725]
  N-acetyl-alpha-D-glucosamine 1-phosphate + UTP + H(+) = UDP-N-acetyl-alpha-D-glucosamine + diphosphate [RHEA:13509]
  Cofactors: Mg(2+)
  Location: Cytoplasm
  Evidence for the pathway: by sequence model

Sub-pathway: UDP-N-acetyl-alpha-D-glucosamine from N-acetyl-alpha-D-glucosamine 1-phosphate
Step 1 of 1: Bifunctional protein GlmU, gene glmU (BCAH820_0055), UniProt B7JK56, EC 2.7.7.23, 2.3.1.157
  alpha-D-glucosamine 1-phosphate + acetyl-CoA = N-acetyl-alpha-D-glucosamine 1-phosphate + CoA + H(+) [RHEA:13725]
  N-acetyl-alpha-D-glucosamine 1-phosphate + UTP + H(+) = UDP-N-acetyl-alpha-D-glucosamine + diphosphate [RHEA:13509]
  Cofactors: Mg(2+)
  Location: Cytoplasm
  Evidence for the pathway: by sequence model

Pathway: UDP-N-acetyl-alpha-D-glucosamine biosynthesis (nucleotide-sugar biosynthesis) in Bacillus cereus (strain AH820).
